TRAF1: innate immunity interactions
Curated in InnateDB. Organism: Homo sapiens.

AES interacts with TRAF1 (physical association). two hybrid, PMID 25416956
AQP1 interacts with TRAF1 (physical association). two hybrid, PMID 25416956
BARD1 interacts with TRAF1 (physical association). two hybrid, PMID 25416956
BCL6 interacts with TRAF1 (physical association). two hybrid, PMID 25416956
CD40 interacts with TRAF1 (physical association). coimmunoprecipitation, blood vessel endothelial cell, saphenous vein, PMID 17332487; pull down, epithelial cell, ovary, PMID 9718306; pull down, PMID 10318845; affinity chromatography technology, PMID 9718306
Cleavage reaction involving CASP10 and TRAF1 (cleavage). cleavage reaction, PMID 11098060
Cleavage reaction involving CASP6 and TRAF1 (cleavage; CASP6 as enzyme, TRAF1 as enzyme target). cleavage reaction, PMID 11098060
Cleavage reaction involving CASP8 and TRAF1 (cleavage; CASP8 as enzyme, TRAF1 as enzyme target). cleavage reaction, PMID 11098060
Complex of 4 interactors (physical association). x-ray crystallography, PMID 20385093
Complex of 6 interactors (physical association). anti tag coimmunoprecipitation, epithelial cell, embryonic kidney cell line, PMID 21903422
Complex of 7 interactors (physical association). anti tag coimmunoprecipitation, epithelial cell, embryonic kidney cell line, PMID 21903422
GIT2 interacts with TRAF1 (physical association). coimmunoprecipitation, epithelial cell, embryonic kidney cell line, PMID 21988832; affinity chromatography technology, PMID 21988832
MAP3K14 physically interacts with TRAF1 (physical interaction). anti tag coimmunoprecipitation, kidney cell line, PMID 15084608; pull down, PMID 11278268; coimmunoprecipitation, PMID 9275204
RIPK4 physically interacts with TRAF1 (physical interaction; RIPK4 as enzyme). anti tag coimmunoprecipitation, kidney cell line, PMID 12446564
SH3KBP1 physically interacts with TRAF1 (physical interaction). anti tag coimmunoprecipitation, T cell, T-lymphoblastic leukemia cell line, PMID 15707590
SLC25A6 interacts with TRAF1 (physical association). two hybrid, PMID 25416956
SPOP physically interacts with TRAF1 (physical interaction). gst pull down, PMID 11279055; pull down, PMID 11279055
SRC physically interacts with TRAF1 (physical interaction). anti tag coimmunoprecipitation, kidney cell line, PMID 10635328
TICAM1 interacts with TRAF1 (physical association). two hybrid, PMID 19795416; affinity chromatography technology, PMID 16323247; affinity chromatography technology, PMID 14982987
TICAM1 physically interacts with TRAF1 (physical interaction). anti tag coimmunoprecipitation, kidney cell line, PMID 16323247; two hybrid, PMID 16323247; two hybrid, PMID 19795416
TNFRSF13C interacts with TRAF1 (physical association). anti tag coimmunoprecipitation, epithelial cell, embryonic kidney cell line, PMID 19698991; two hybrid, PMID 19698991; affinity chromatography technology, PMID 19698991
TNFRSF8 physically interacts with TRAF1 (physical interaction). gst pull down, fibroblast, kidney cell line, PMID 9168896; two hybrid, PMID 8662842; gst pull down, PMID 8662842
TRADD physically interacts with TRAF1 (physical interaction). anti tag coimmunoprecipitation, kidney cell line, PMID 18439848
TRAF1 interacts with ACTN3 (physical association). two hybrid, PMID 25416956
TRAF1 interacts with NFKB2 (transcriptional regulation). chromatin immunoprecipitation assays, epithelial cell, connective tissue, PMID 17405906; electrophoretic mobility shift assay, lymphocyte, splenocyte, PMID 17405906
TRAF1 interacts with POLR2F (transcriptional regulation; TRAF1 dna). chromatin immunoprecipitation assay, lymphocyte, Burkitt lymphoma cell line, PMID 23994473
TRAF1 interacts with TNFRSF1B (physical association). two hybrid, PMID 8069916; coimmunoprecipitation, epithelial cell, cervical cancer cell line, PMID 18429822; affinity chromatography technology, PMID 7859281; affinity chromatography technology, PMID 9168896; affinity chromatography technology, PMID 18429822
TRAF1 interacts with TRAF3 (physical association). anti tag coimmunoprecipitation, epithelial cell, ovary, PMID 9718306; affinity chromatography technology, PMID 9718306
TRAF1 physically associates with TRAF1 (physical association). two hybrid, PMID 8069916; anti tag coimmunoprecipitation, epithelial cell, ovary, PMID 9718306; affinity chromatography technology, PMID 9718306
TRAF1 physically interacts with BIRC3 (physical interaction). anti tag coimmunoprecipitation, kidney cell line, PMID 16891304; pull down, PMID 11907583; pull down, PMID 9384571; affinity chromatography technology, PMID 11907583
TRAF1 physically interacts with TNFRSF18 (physical interaction). two hybrid, PMID 15944293
TRAF1 physically interacts with TNFRSF1B (physical interaction). affinity chromatography technology, fibroblast, kidney cell line, PMID 9168896; pull down, PMID 9162022; pull down, PMID 7859281; two hybrid, PMID 8069916
TRAF1 physically interacts with TNFRSF4 (physical interaction). anti tag coimmunoprecipitation, kidney cell line, PMID 15941918
TRAF1 physically interacts with TNFRSF9 (physical interaction). anti tag coimmunoprecipitation, kidney cell line, PMID 15941918; pull down, PMID 9464265
TRAF1 physically interacts with TRAF3IP2 (physical interaction). anti tag coimmunoprecipitation, kidney cell line, PMID 12089335
TRAF1 physically interacts with Tnfrsf12a (physical interaction). two hybrid, PMID 12529173
TRAF1 physically interacts with Traip (physical interaction). pull down, kidney cell line, PMID 17544371
TRAF2 interacts with TRAF1 (physical association). two hybrid, PMID 8069916; tandem affinity purification, PMID 14743216; anti tag coimmunoprecipitation, embryonic kidney cell line, PMID 14743216; affinity chromatography technology, PMID 14743216; affinity chromatography technology, PMID 8702708; affinity chromatography technology, PMID 21903422; affinity chromatography technology, PMID 11181075; affinity chromatography technology, PMID 9718306; affinity chromatography technology, PMID 14557256; affinity chromatography technology, PMID 20385093; affinity chromatography technology, PMID 19287455; affinity chromatography technology, PMID 10544141; proximity ligation assay, PMID 25241761
TRAF2 physically interacts with TRAF1 (physical interaction). fluorescent resonance energy transfer, epithelial cell, cervical cancer cell line, PMID 15323523; anti tag coimmunoprecipitation, epithelial cell, ovary, PMID 9718306; coimmunoprecipitation, PMID 8702708; two hybrid, PMID 9500555; pull down, PMID 20385093; fluorescent resonance energy transfer, PMID 15383523; two hybrid, PMID 8069916
TRAF6 interacts with TRAF1 (physical association). anti tag coimmunoprecipitation, epithelial cell, ovary, PMID 9718306; two hybrid, PMID 21516116
TRIM23 interacts with TRAF1 (physical association). two hybrid, PMID 25416956